Pathway: L-proline biosynthesis
Organism: Acaryochloris marina (strain MBIC 11017)

Class: Amino-acid biosynthesis

Sub-pathway: L-glutamate 5-semialdehyde from L-glutamate
Step 1 of 2: Glutamate 5-kinase, gene proB (AM1_4676), UniProt B0C1B5, EC 2.7.2.11
  L-glutamate + ATP = L-glutamyl 5-phosphate + ADP [RHEA:14877]
  Location: Cytoplasm
  Evidence for the pathway: by sequence model
Step 2 of 2: Gamma-glutamyl phosphate reductase, gene proA (AM1_2014), UniProt B0CFL0, EC 1.2.1.41
  L-glutamate 5-semialdehyde + phosphate + NADP(+) = L-glutamyl 5-phosphate + NADPH + H(+) [RHEA:19541]
  Location: Cytoplasm
  Evidence for the pathway: by sequence model
